Pathway: TGF-beta Signaling
Organism: Homo sapiens
SIGNOR pathway: SIGNOR-TGFb

The transforming growth factor beta (TGF-Beta) signaling pathway is involved in many cellular processes among which, the regulation of cell growth and differentiation. So, defects in TGF-Beta signaling pathways have been linked to uncontrolled cellular proliferation and carcinogenesis. Briefly, a TGF-Beta superfamily ligand induces the heteromeric complex formation of two serine/threonine kinase receptors, type I and type II TGF-Beta receptors. The type II receptor phosphorylates the type I receptor that, once activated, in turn phosphorylates downstream R-Smad proteins (in particular Smad2 and 3), activating them to transduce the signal to the nucleus with the help of the common partner Smad4 and thus participating in the regulation of target genes expression. Other members of the SMAD family of transcriptional regulators also participate in the regulation of the TGF-Beta signaling pathway. Moreover, other signaling pathways like the MAP kinase-ERK cascade are activated by TGF-Beta signaling.

Causal relations, from stimulus to outcome:
1. SMAD2 (SMAD family member 2) is a component of SMAD2/SMAD4 (complex) [nuclear factor]; regulator modified by phosphorylation:Ser465;Ser467.
  Evidence (PMID 11274206; Homo sapiens): the receptor-regulated Smad, such as Smad2, forms a heterocomplex with the co-mediator Smad, Smad4
2. SMAD4 (SMAD family member 4) is a component of SMAD2/SMAD4 (complex) [nuclear factor].
  Evidence (PMID 11274206; Homo sapiens): the receptor-regulated Smad, such as Smad2, forms a heterocomplex with the co-mediator Smad, Smad4
3. TGFB1 (Transforming growth factor beta-1 proprotein) [extracellular] up-regulates the activity of TGFBR1 [receptor] by binding.
  Evidence (PMID 22703233; Homo sapiens): TGFbeta signals are transmitted via a cell surface receptor complex consisting of the TGFbeta type I receptor (TbetaRI) and TGFbeta type II receptor (TbetaRII). To initiate signal transduction, TGFbeta binds to TbetaRII, which in turn recruits TbetaRI, leading to the formation of a tetrameric receptor complex.
4. TGFB2 (Transforming growth factor beta-2 proprotein) [extracellular] up-regulates TGFBR1 [receptor] by binding.
  Evidence (PMID 22326956; Homo sapiens): Tgf-? Signaling mediates a wide range of biological activities in development and disease. Tgf-? Ligands signal through heterodimeric type i and type ii receptors (tgf-? Receptor type i [t?RI, also known as alk5 and tgfbr1] and t?RII) that are members of the serine/threonine kinase family.
5. TGFB2 [extracellular] up-regulates TGFBR2 [receptor] by binding.
  Evidence (PMID 11157754; Homo sapiens): We show that tbetarii-b, an alternatively spliced variant of the tgf-beta type ii receptor, is a tgf-beta2 binding receptor, which mediates signalling via the smad pathway in the absence of any tgf-beta type iii receptor
6. FKBP1A (Peptidyl-prolyl cis-trans isomerase FKBP1A) down-regulates the activity of TGFBR1 [receptor] by binding.
  Evidence (PMID 8756725; Homo sapiens, Mv1Lu cell): Blocking fkbp12/type i receptor interaction with fk506 nonfunctional derivatives enhances the ligand activity, indicating that fkbp12 binding is inhibitory to the signaling pathways of the tgf beta family ligands
7. CBP/p300 (complex: EP300, CREBBP) up-regulates the activity of SMAD3 by acetylation at Lys19 (VKRLLGWkKGEQNGQ).
  Evidence (PMID 9865691; Homo sapiens): The closely related CBP and p300 proteins are also important coactivators for Smad activity. CBP and p300 act as coactivators of several transcription factors by bringing the sequence-specific activators within proximity of the general transcription machinery and by modifying the chromatin structure through histone acetylation.In response to TGF-b, Smad3 associates with CBP/p300 and TGF-b-induced C-terminal phosphorylation of Smad3 promotes this association. This association with CBP/p300 is likely to be essential for transcriptional activity of Smad3.
  Evidence (PMID 17074756; Homo sapiens, HeLa cell, HEK-293T cell, HaCaT cell): We demonstrate that both smad2 and smad3 are acetylated by the coactivators p300 and cbp in a tgfb-dependent manner. the p300-dependent acetylation of smad3 was attenuated when lys19 was mutated, whereas mutation of lys20 had no effect, suggesting that lys19 is acetylated also in smad3.
8. CBP/p300 (complex) up-regulates the activity of SMAD2 by acetylation at Lys19 (VKRLLGWkKSAGGSG).
  Evidence (PMID 17074756; Homo sapiens, HeLa cell, HEK-293T cell, HaCaT cell): We demonstrate that both smad2 and smad3 are acetylated by the coactivators p300 and cbp in a tgfbeta-dependent manner. To identify the specific lysine residue acetylated by p300, lys19, and lys20 in smad2(fl) were mutated individually and subjected to p300-mediated acetylation following expression in 293t cells. Mutation of lys19 blocked the p300-mediated acetylation of smad2(fl), whereas mutation of lys20 had no effect (fig. 2b), suggesting that lys19 is the preferred site for p300-mediated acetylation of smad2(fl).
9. SKI (Ski oncogene) [nuclear factor] down-regulates the activity of SMAD3/SMAD4 (complex) [nuclear factor] by binding.
  Evidence (PMID 12793438; Homo sapiens): The ski and snon protein family associate with and repress the activity of smad2, smad3, and smad4, three members of the tgf-fl signaling pathway
10. SKI [nuclear factor] down-regulates the activity of SMAD2/SMAD4 (complex) [nuclear factor] by binding.
  Evidence (PMID 12793438; Homo sapiens, melanoma cell): The ski and snon protein family associate with and repress the activity of smad2, smad3, and smad4, three members of the tgf-fl signaling pathway
11. SKIL (Ski-like protein) [nuclear factor] down-regulates the activity of SMAD3/SMAD4 (complex) [nuclear factor] by binding.
  Evidence (PMID 12793438; Homo sapiens, melanoma cell): The ski and snon protein family associate with and repress the activity of smad2, smad3, and smad4, three members of the tgf-fl signaling pathway
12. SKIL [nuclear factor] down-regulates the activity of SMAD2/SMAD4 (complex) [nuclear factor] by binding.
  Evidence (PMID 12793438; Homo sapiens, melanoma cell): The ski and snon protein family associate with and repress the activity of smad2, smad3, and smad4, three members of the tgf-fl signaling pathway
13. TGFBR1 (TGF-beta receptor type-1) [receptor] up-regulates the activity of SMAD2 by phosphorylation at Ser465 (SPSVRCSsMS), Ser467 (SVRCSSMs).
  Evidence (PMID 9346908; Chlorocebus aethiops, COS-1 cell): Recently, it was demonstrated that Smad2 interacts transiently with and is a direct substrate of the transforming growth factor-_ (TGF-_) type I receptor, T_RI. Phosphorylation sites on smad2 were localized to a carboxyl-terminal fragment containing three serine residues at positions 464, 465, and 467. In this report, we show that T_RI specifically phosphorylates Smad2 on serines 465 and 467.These results indicate that receptor-dependent phosphorylation of Smad2 on serines 465 and 467 is required in mammalian cells to permit association with Smad4 and to propagate TGF-_ signals.
  Evidence (PMID 10973958; Homo sapiens, macrophage): The pathway restricted (r)Smads (e.g. Smad1, 2, 3, and 5) are serine/threonine kinase activated proteins that interact in an unphosphorylated state with a TGF-b superfamily receptor. Upon ligand binding they are phosphorylated by the receptor and released.
  Evidence (PMID 9346908; Chlorocebus aethiops): Recently, it was demonstrated that Smad2 interacts transiently with and is a direct substrate of the transforming growth factor-beta (TGF-beta) type I receptor, TbetaRI. Phosphorylation sites on Smad2 were localized to a carboxyl-terminal fragment containing three serine residues at positions 464, 465, and 467. These results indicate that receptor-dependent phosphorylation of Smad2 on serines 465 and 467 is required in mammalian cells to permit association with Smad4 and to propagate TGF-_ signals.
14. TGFBR1 [receptor] up-regulates the activity of TRAF6 by binding.
  Evidence (PMID 18922473; Homo sapiens, HEK-293 cell): We report here that TRAF6 is specifically required for the Smad-independent activation of JNK and p38 and its carboxyl TRAF homology domain physically interacts with TGF-² receptors
  Evidence (PMID 18758450; Homo sapiens, HEK-293T cell): Here we report that the ubiquitin ligase (e3) traf6 interacts with a consensus motif present in tbetari. The tbetari-traf6 interaction is required for tgf-beta-induced autoubiquitylation of traf6 and subsequent activation of the tak1-p38/jnk pathway, which leads to apoptosis.
15. TGFBR1 [receptor] up-regulates the activity of ZFYVE9 by binding.
  Evidence (PMID 9865696; Homo sapiens): Sara functions to recruit smad2 to the tgfbeta receptor by controlling the subcellular localization of smad2 and by interacting with the tgfbeta receptor complex
16. TGFBR2 (TGF-beta receptor type-2) [receptor] up-regulates the activity of TGFBR1 [receptor] by phosphorylation at Thr204 (VQRTIARtIVLQESI).
  Evidence (PMID 7774578; Neogale vison): The TGF-beta type II receptor (T beta R-II) is a transmembrane serine/threonine kinase that, upon ligand binding, recruits and phosphorylates a second transmembrane kinase, T beta R-I, as a requirement for signal transduction. In contrast to the relatively innocuous nature of single site mutations in the ttsgsgsg sequence, mutation of thr200 or 204 to valine causes marked losses in ligand-induced phosphorylation and signaling.
17. TGFBR2 [receptor] up-regulates the activity of ZFYVE9 by binding.
  Evidence (PMID 9865696; Homo sapiens): Sara functions to recruit smad2 to the tgfbeta receptor by controlling the subcellular localization of smad2 and by interacting with the tgfbeta receptor complex
18. SMAD2/SMAD4 (complex: SMAD4, SMAD2) [nuclear factor] increases the expression of CDKN2B by transcriptional regulation (indirect).
  Evidence (PMID 11013220; Homo sapiens): Our data demonstrate the physical interactions and functional cooperativity of Sp1 with a complex of Smad2, Smad3 and Smad4 in the induction of the p15Ink4B gene. These findings explain the tumor suppressor roles of Smad2 and Smad4 in growth arrest signaling by TGF-β.
19. SMAD2/SMAD4 (complex) [nuclear factor] up-regulates Fibrosis (phenotype) (indirect).
  Evidence (PMID 30017632; Homo sapiens): Smad4 interacted withSmad2/3 and participated in the transcription of downstream pro-fi-brotic target genes
20. SMAD3/SMAD4 (complex: SMAD3, SMAD4) [nuclear factor] increases the expression of CDKN2B by transcriptional regulation (indirect).
  Evidence (PMID 11013220; Homo sapiens): Our data demonstrate the physical interactions and functional cooperativity of Sp1 with a complex of Smad2, Smad3 and Smad4 in the induction of the p15Ink4B gene. These findings explain the tumor suppressor roles of Smad2 and Smad4 in growth arrest signaling by TGF-β.
21. SMAD3/SMAD4 (complex) [nuclear factor] up-regulates Fibrosis (phenotype) (indirect).
  Evidence (PMID 30017632; Homo sapiens): Smad4 interacted withSmad2/3 and participated in the transcription of downstream pro-fi-brotic target genes
22. SMAD3/SMAD4 (complex) [nuclear factor] up-regulates the activity of ATF2 [nuclear factor] by binding.
  Evidence (PMID 10085140; Homo sapiens): Here we report that the transcription factor atf-2 (also called cre-bp1) is bound by a hetero-oligomer of smad3 and smad4 upon tgf-beta stimulation. Both of these actions are shown to be responsible for the synergistic stimulation of ATF-2 trans-activating capacity.
23. SMAD3/SMAD4 (complex) [nuclear factor] up-regulates the activity of AP1 (complex) [nuclear factor] by binding.
  Evidence (PMID 9732876; Homo sapiens): Smad3 and smad4 also act together with c-jun and c-fos to activate transcription in response to tgf-beta, through a tgf-beta-inducible association of c-jun with smad3 and an interaction of smad3 and c-fos
24. ZFYVE9 (Zinc finger FYVE domain-containing protein 9) up-regulates the activity of SMAD3 by relocalization.
  Evidence (PMID 9865696; Homo sapiens): We now identify SARA (for Smad anchor for receptor activation), a FYVE domain protein that interacts directly with Smad2 and Smad3. SARA functions to recruit Smad2 to the TGFbeta receptor by controlling the subcellular localization of Smad2 and by interacting with the TGFbeta receptor complex.
  Evidence (PMID 20515759; Homo sapiens): Smad anchor for receptor activation (SARA) is known as Smad cofactor that interacts directly with Smad2/3 and functions to recruit Smad2/3 to the TGF-beta receptor.
25. ZFYVE9 up-regulates the activity of SMAD3 by binding.
  Evidence (PMID 9865696; Homo sapiens): We now identify SARA (for Smad anchor for receptor activation), a FYVE domain protein that interacts directly with Smad2 and Smad3. SARA functions to recruit Smad2 to the TGFbeta receptor by controlling the subcellular localization of Smad2 and by interacting with the TGFbeta receptor complex.
26. ZFYVE9 up-regulates the activity of SMAD2 by relocalization.
  Evidence (PMID 20515759; Homo sapiens): Smad anchor for receptor activation (SARA) is known as Smad cofactor that interacts directly with Smad2/3 and functions to recruit Smad2/3 to the TGF-beta receptor.
27. CDKN2B (Cyclin-dependent kinase 4 inhibitor B) down-regulates Proliferation (phenotype) (indirect).
  Evidence (PMID 14681685; Mus musculus, myeloid leukemia cell): The Ink4b gene (Cdkn2b) encodes p15Ink4b, a cyclin-dependent kinase inhibitor. It has been implicated in playing a role in the development of acute myeloid leukemia (AML) in man, since it is hypermethylated with high frequency. We provide evidence that the gene is a tumor suppressor for myeloid leukemia in mice.
28. TRAF6 (TNF receptor-associated factor 6) up-regulates the activity of MAP3K7 by ubiquitination at Lys34 (NFEEIDYkEIEVEEV).
  Evidence (PMID 18758450; Homo sapiens): Intriguingly, TGF-beta-induced TRAF6-mediated Lys 63-linked polyubiquitylation of TAK1 Lys 34 correlates with TAK1 activation. Our data show that TGF-beta specifically activates TAK1 through interaction of TbetaRI with TRAF6, whereas activation of Smad2 is not dependent on TRAF6.
29. ATF2 (Cyclic AMP-dependent transcription factor ATF-2) [nuclear factor] up-regulates Proliferation (phenotype) (indirect).
  Evidence (PMID 22685333): ATF2 contributes to global transcription and the DNA damage response, in addition to specific transcriptional activities that are related to cell development, proliferation and death.
30. AP1 (complex: FOS, JUN) [nuclear factor] up-regulates Proliferation (phenotype) (indirect).
  Evidence (PMID 9878062; Homo sapiens): AP‐1 proteins, including c‐Fos and c‐Jun, are prominent nuclear targets of growth factor induced signaling, making AP‐1 a candidate nuclear effector of growth factor induced proliferation.
31. MAP3K7 (Mitogen-activated protein kinase kinase kinase 7) up-regulates the activity of MAP2K3 by phosphorylation.
  Evidence (PMID 17299140; Mus musculus): Taken together, our data indicate that TAK1 and TAB1 play a pivotal role as upstream signal transducers activating the MKK3-p38 MAPK signaling cascade that leads to the induction of type I collagen expression by TGF-beta(1). In addition, our findings also suggest that TAK1 has a novel function in regulation of the steady-state protein levels of MKK3 and p38 MAPK.
  Evidence (PMID 21902831; Homo sapiens, myoblast): TAK1 can phosphorylate and activate MAP kinase kinase 3/6 (MKK3/6), and numerous studies have demonstrated a requirement for MKK3/6 activity in the initiation of myoblast differentiation, again in a p38-dependent manner.
32. MAP3K7 up-regulates the activity of MAP2K6 by phosphorylation.
  Evidence (PMID 21902831; Homo sapiens): Tak1 can phosphorylate and activate map kinase kinase 3/6 (mkk3/6), and numerous studies have demonstrated a requirement for mkk3/6 activity in the initiation of myoblast differentiation, again in a p38-dependent manner.
  Evidence (PMID 11460167; Homo sapiens): The activity of tak1 to phosphorylate mkk6, which activates the jnk-p38 kinase pathway, is directly regulated by k63-linked polyubiquitination
33. MAP3K7 up-regulates the activity of MAP2K4 by phosphorylation.
  Evidence (PMID 9278437; Homo sapiens): Mitogen-activated protein kinase kinase 4 (mkk4)/stress-activated protein kinase/extracellular signal-regulated kinase (sek1), a dual-specificity kinase that phosphorylates and activates jnk, synergized with tak1 in activating jnk.Taken together, these results identify TAK1 as a regulator in the HPK1 --> TAK1 --> MKK4/SEK1 --> JNK kinase cascade and indicate the involvement of JNK in the TGF-beta signaling pathway.
34. MAP2K4 (Dual specificity mitogen-activated protein kinase kinase 4) up-regulates the activity of MAPK14 by phosphorylation at Thr180 (RHTDDEMtGYVATRW).
  Evidence (PMID 7839144; Homo sapiens): Two human MAP kinase kinases (MKK3 and MKK4) were cloned that phosphorylate and activate p38 MAP kinase.
  Evidence (PMID 7535770; Homo sapiens): Recently, two MAP kinase kinases (MKK3 and MKK4) that activate p38 MAP kinase have been identified. The mechanism of p38 activation is mediated by dual phosphorylation on Thr-180 and Tyr-182
35. MAP2K4 up-regulates the activity of JNK (protein family) by phosphorylation.
  Evidence (PMID 11062067; Homo sapiens): Here we report that mkk4 shows a striking preference for the tyrosine residue (tyr-185), and mkk7 a striking preference for the threonine residue (thr-183) in three sapk1/jnk1 isoforms tested (jnk1 alpha 1, jnk2 alpha 2 and jnk3 alpha 1).
  Evidence (PMID 8974401; Homo sapiens, COS-7 cell): A MAP kinase kinase kinase (MAPKKK), termed ASK1, was identified that activated two different subgroups of MAP kinase kinases (MAPKK), SEK1 (or MKK4) and MKK3/MAPKK6 (or MKK6), which in turn activated stress-activated protein kinase (SAPK, also known as JNK; c-Jun amino-terminal kinase) and p38 subgroups of MAP kinases, respectively.
36. MAP2K3 (Dual specificity mitogen-activated protein kinase kinase 3) up-regulates the activity of MAPK14 by phosphorylation at Thr180 (RHTDDEMtGYVATRW), Tyr182 (TDDEMTGyVATRWYR).
  Evidence (PMID 8622669; Homo sapiens): Mkk3 is a protein kinase that phosphorylates and activates p38 map kinase but does not phosphorylate the related jnk or erk map kinases.
  Evidence (PMID 8622669; Homo sapiens): Mkk3 is a protein kinase that phosphorylates and activates p38 map kinase but does not phosphorylate the related jnk or erk map kinases. MKK3 is therefore a specific activator of p38 MAP kinase that is independent of the JNK and ERK signaling pathways.
37. MAP2K6 (Dual specificity mitogen-activated protein kinase kinase 6) up-regulates the activity of MAPK14 by phosphorylation at Tyr182 (TDDEMTGyVATRWYR), Thr180 (RHTDDEMtGYVATRW).
  Evidence (PMID 8622669; Chlorocebus aethiops): These data indicate that mkk6 phosphorylates p38 map kinase on thr-180 and tyr-182, the sites of phosphorylation that activate p38 map kinase
38. MAPK14 (Mitogen-activated protein kinase 14) up-regulates the activity of SMAD3 by phosphorylation at Ser208 (DAGSPNLsPNPMSPA), Ser204 (NHSMDAGsPNLSPNP).
  Evidence (PMID 15520018; Homo sapiens, MCF-10A cell): Smad3 was phosphorylated at both Ser203 and Ser207 in untreated MCF10CA1h cells and the p38 and ROCK inhibitors each down-regulated phosphorylation at these sites. we demonstrate that phosphorylation at Ser203 and Ser207 residues is required for the full transactivation potential of Smad3, and that these residues are targets of the p38 and Rho/ROCK pathways.
  Evidence (PMID 14512875; Rattus norvegicus): P38 mapk mediates fibrogenic signal through smad3 phosphorylation in rat myofibroblasts. the phosphorylation promoted hetero-complex formation and nuclear translocation of smad3 and smad4.
39. JNK (protein family: MAPK8, MAPK9, MAPK10) up-regulates the activity of SMAD3 by phosphorylation.
  Evidence (PMID 10601313; Homo sapiens, Mv1Lu cell): JNK-mediated phosphorylation of Smad3 outside the -SSXS motif enhances Smad3 nuclear translocation and potentiates transcriptional activation independent of Smad3 phosphorylation by T_RI.
40. JNK (protein family) up-regulates the activity of AP1 (complex) [nuclear factor] by binding.
  Evidence (PMID 24315690; Homo sapiens): In addition to the possible regulation of the transcription factor c-Jun by phosphorylation via the c-Jun N-terminal kinase (JNK) or the kinases ERK1, ERK2 and GSK3β, further signaling pathways lead to an up-regulation of c-Jun protein and thus AP-1 activity
41. JNK (protein family) up-regulates ATF2 [nuclear factor] by phosphorylation at Thr69 (SVIVADQtPTPTRFL), Thr71 (IVADQTPtPTRFLKN).
  Evidence (PMID 15916964; Homo sapiens): Phosphorylation of atf2 by jnk/p38 on thr69/71 is prerequisite to its transcriptional activities
42. SMURF (protein family: SMURF2, SMURF1) down-regulates the activity of TGFBR1 [receptor] by ubiquitination.
  Evidence (PMID 17317136; Homo sapiens): Recruitment of ww and hect domain e3-ubiquitin ligases smurf1 and 2 to induce type i receptor ubiquitination and subsequent receptor degradation
43. SMURF (protein family) down-regulates the activity of SMAD2 by ubiquitination.
  Evidence (PMID 11016919; Homo sapiens, HEK-293 cell): The ability of smurf2 to promote smad2 destruction required the hect catalytic activity of smurf2 and depended on the proteasome-dependent pathway.
44. SMURF (protein family) down-regulates the activity of TGFBR2 [receptor] by ubiquitination.
  Evidence (PMID 22298955; Homo sapiens): Smurf1 and smurf2 are e3 ubiquitin ligases known to suppress tgf-beta signaling through degradation of smads and receptors for tgf-beta and bmps.
45. SMURF (protein family) down-regulates the activity of SMAD4 by ubiquitination.
  Evidence (PMID 15817471; Homo sapiens, HEK-293T cell; In the presence of smad6 or smad7 acting as adaptors): Smurfs, which otherwise cannot directly bind to smad4, mediated poly-ubiquitination of smad4 in the presence of smad6 or smad7. Smad signaling is negatively regulated by inhibitory (i) smads and ubiquitin-mediated processes.
46. SMURF (protein family) down-regulates the activity of SMAD6 by relocalization.
  Evidence (PMID 22298955; Homo sapiens): Smurf1, with its WW domain, specifically binds to the PY motif of Smad6 and transports Smad6 into the cytoplasm.
47. SMURF (protein family) down-regulates the activity of SMAD7 by ubiquitination.
  Evidence (PMID 12519765; Homo sapiens): Smad ubiquitin regulatory factor 1 (Smurf1), a HECT type E3 ubiquitin ligase, interacts with inhibitory Smad7 and induces translocation of Smad7 to the cytoplasm
48. SMAD7 (SMAD family member 7) down-regulates the activity of TGFBR1 [receptor] by binding.
  Evidence (PMID 20663871; Homo sapiens): The inhibitory Smads (I-Smads), i.e. Smad6 and Smad7, are negative regulators of transforming growth factor-_ (TGF-_) family signaling. I-Smads inhibit TGF-_ family signaling principally through physical interaction with type I receptors (activin receptor-like kinases), so as to compete with receptor-regulated Smads (R-Smads) for activation.
49. SMAD7 up-regulates the activity of SMURF (protein family) by relocalization.
  Evidence (PMID 19352540; Homo sapiens): Smad7 also recruits the HECT type of E3 ubiquitin ligases, Smurf1 and Smurf2. It binds to Smurfs in the nucleus and translocates into the cytoplasm in response to TGF-_ and recruits the ubiquitin ligases to the activated type I receptor ALK5/T_RI, leading to the degradation of the receptor through the proteasomal pathway.
50. SMAD6 (SMAD family member 6) down-regulates the activity of SMAD3 by binding.
  Evidence (PMID 9892110; Homo sapiens): Smad6 and smad7, can prevent tgfb signaling by interacting either with the receptor or with smad2 and smad3
51. SMAD6 down-regulates the activity of TGFBR1 [receptor] by binding.
  Evidence (PMID 9892110; Homo sapiens): SMAD6 functions as a negative regulator of the TGFB and BMP signaling pathways by interacting with other SMADs and/or TBRI.
  Evidence (PMID 20663871; Homo sapiens): The inhibitory Smads (I-Smads), i.e. Smad6 and Smad7, are negative regulators of transforming growth factor-_ (TGF-_) family signaling. I-Smads inhibit TGF-_ family signaling principally through physical interaction with type I receptors (activin receptor-like kinases), so as to compete with receptor-regulated Smads (R-Smads) for activation.
52. SMAD6 down-regulates the activity of MAP3K7 by binding.
  Evidence (PMID 11737269; Rattus norvegicus): Smad6 interacts with tak1 and tab1, and smad7 with tab1. The interaction of i-smads with tak1 and/or tab1 implies that several mechanisms exist underlying the repression of the tak1-p38 kinase pathway by i-smads.
53. SMAD6 down-regulates the activity of SMAD4 by binding.
  Evidence (PMID 22298955; Homo sapiens; Create a non-functional complex with smad4 and competes with R-smad.): On the other hand, Smad6 competes with R-Smad and forms a non-functional complex with Smad4, which will inhibit BMP signaling in bone formation. Smad6 is involved in a negative feedback loop regulating BMP signaling and is required to limit BMP signaling during endochondral bone formation.

Genes: ATF2, CDKN2B, CREBBP, EP300, FKBP1A, FOS, JUN, MAP2K3, MAP2K4, MAP2K6, MAP3K7, MAPK10, MAPK14, MAPK8, MAPK9, SKI, SKIL, SMAD2, SMAD3, SMAD4, SMAD6, SMAD7, SMURF1, SMURF2, TGFB1, TGFB2, TGFBR1, TGFBR2, TRAF6, ZFYVE9